MNXR144141: reaction in the MetaNetX namespace

Reaction: 4 PMF [side 1] + NADH [side 1] + a menaquinone [side 1] = 4 PMF [side 2] + a menaquinol [side 1] + NAD(+) [side 1]
Not balanced or not checked. Transport between compartments.
Compounds:
- PMF (MNXM01; mnx:PMF), H, charge 1, SMILES [H+]
- NADH (MNXM10; chebi:57945), C21H27N7O14P2, charge -2, SMILES NC(=O)C1=CN([C@@H]2O[C@H](COP(=O)([O-])OP(=O)([O-])OC[C@H]3O[C@@H](N4C=NC5=C4N=CN=C5N)[C@H](O)[C@@H]3O)[C@@H](O)[C@H]2O)C=CC1
- a menaquinone (MNXM732747; metacycM:Menaquinones), C16H15O2*, charge 0, SMILES [*]C/C(C)=C/CC1=C(C)C(=O)C2=CC=CC=C2C1=O
- a menaquinol (MNXM736185; metacycM:Menaquinols), C16H17O2*, charge 0, SMILES [*]C/C(C)=C/CC1=C(C)C(O)=C2C=CC=CC2=C1O
- NAD(+) (MNXM8; chebi:57540), C21H26N7O14P2, charge -1, SMILES NC(=O)C1=CC=C[N+]([C@@H]2O[C@H](COP(=O)([O-])OP(=O)([O-])OC[C@H]3O[C@@H](N4C=NC5=C4N=CN=C5N)[C@H](O)[C@@H]3O)[C@@H](O)[C@H]2O)=C1
EC numbers: 7.1.1

The same reaction in each source database:
- MetaCyc RXN0-5388: a menaquinone [inside] + 5 H+ [inside] + NADH [inside] => 4 H+ [outside] + a menaquinol [inside] + NAD+ [inside]
- ModelSEED rxn47398: NADH [inside] + 5 H+ [inside] + Menaquinones [inside] = NAD [inside] + 4 H+ [outside] + Menaquinols [inside]
